Reaction: 1D-myo-inositol 1,4,5-trisphosphate + 2 ATP = 1D-myo-inositol 1,3,4,5,6-pentakisphosphate + 2 H(+) + 2 ADP
Mass and charge balanced.

The same reaction in each source database:
- BiGG: 2 ADP C10H12N5O10P2 + 2 H+ + 1D myo Inositol 1 3 4 5 6 pentakisphosphate C6H7O21P5 = 2 ATP C10H12N5O13P3 + 1D myo Inositol 1 4 5 trisphosphate C6H9O15P3
- KEGG: 2 ATP + D-myo-Inositol 1,4,5-trisphosphate <=> 2 ADP + 1D-myo-Inositol 1,3,4,5,6-pentakisphosphate
- MetaCyc: D-myo-inositol (1,4,5)-trisphosphate + 2 ATP => D-myo-inositol 1,3,4,5,6-pentakisphosphate + 2 ADP + 2 H+
- Rhea: 1D-myo-inositol 1,4,5-trisphosphate + 2 ATP = 1D-myo-inositol 1,3,4,5,6-pentakisphosphate + 2 ADP + 2 H(+)
- ModelSEED: 2 ATP + Ins(1,4,5)P3 = 2 ADP + 2 H+ + Inositol 1,3,4,5,6-pentakisphosphate

Names: Inositol-polyphosphate multikinase; ATP:1D-myo-inositol-1,4,5-trisphosphate 3,6-phosphotransferase; inositol-polyphosphate multikinase; RXN-13197.c
EC numbers: 2.7.1.151 (inositol-polyphosphate multikinase)
Source identifiers: BiGG IPMK_c, KEGG R10065, MetaCyc RXN-13197, Rhea 32359, ModelSEED rxn23463
MetaNetX MNXR189231
